Auranofin Drug Metabolism (SMP0130647, PW132315)

Organism: Homo sapiens
Category: Metabolite Pathway / Metabolic

Description:
Auranofin is a drug that is not metabolized by the human body as determined by current research and biotransformer analysis. Auranofin passes through the liver and is then excreted from the body mainly through the kidney.

Proteins:
Solute carrier organic anion transporter family member 1B1 (SLCO1B1, Q9Y6L6)

Compounds and other labels in the diagram:
Auranofin; Liver

References:
PMID 29126136, PMID 10358072, PMID 10601278, PMID 10644574